PIK3CA (Homo sapiens): relations recorded in NCI Pathway Interaction Database
Pathway Commons derived these pairs by rule from the database's reactions. Any PMIDs belong to those reactions, and may not test the pair.

PIK3CA catalyses a step that follows the step catalysed by PIP5K1B [PMID 164238, 1374684, 1381348, 1652056, 2174051, 2466336 and 177 more].